SVS1 (SGD:S000006084)
Organism: Saccharomyces cerevisiae S288C
Type: Gene Ontology causal activity model

Annotated activities:
- SVS1 has no recorded molecular function [no data found: GO_REF:0000015]
- SVS1 has no recorded biological process [no data found: GO_REF:0000015]
Other statements:
- SVS1 (located in cell periphery) [high throughput direct assay: PMID 26928762]
- SVS1 (located in fungal-type cell wall) [direct assay: PMID 11935221]
- SVS1 (located in fungal-type vacuole) [high throughput direct assay: PMID 14562095]